Reaction: Reduced acceptor + orotate = (S)-dihydroorotate + Acceptor
Not balanced or not checked.
Compounds:
- Reduced acceptor (MNXM1102420; sabiorkM:3063)
- orotate (MNXM235; chebi:30839), C5H3N2O4, charge -1, SMILES O=C1C=C(C(=O)[O-])NC(=O)N1
- (S)-dihydroorotate (MNXM252; chebi:30864), C5H5N2O4, charge -1, SMILES O=C1C[C@@H](C(=O)[O-])NC(=O)N1
- Acceptor (MNXM8975; keggC:C00028)

The same reaction in each source database:
- SABIO-RK: L-Dihydroorotate + Acceptor = Orotate + Reduced acceptor

Names: dihydroorotate oxidase (fumarate)
EC numbers: 1.3.98.1 (dihydroorotate oxidase (fumarate))
Source identifiers: SABIO-RK 1935
MetaNetX MNXR132657
